Text mining of the figure suggests these Homo sapiens genes: IRS1, JAK2, STAT3, PDK1, FOXO1, POMC, SOCS3, NPY

Caption: Overview of leptin and insulin signaling pathways in the hypothalamus of chickens regulating neuropeptide genes (created with BioRender.com). The mechanism of insulin action in chickens may differ from what is known in mammals. FOXO1 signaling is significantly different between broilers and laying hens. In broilers, there is a slight phosphorylation of FOXO1 and no significant change in the expression of the anorexigenic neuropeptide POMC. While the opposite pattern is shown for laying hens, which is similar to the characteristic of mammals. Note: Pattern of a chicken indicates differences in signaling pathway compared to mammals. IR = insulin receptor; IRS-1 = insulin receptor substrate-1; JAK2 = Janus tyrosine kinase 2; PI3K = phosphoinositide 3-kinase; PIP2 = phosphatidylinositol 4,5-bisphosphate; PIP3 = phosphatidylinositol (3,4,5)-triphosphate; PDK-1 = phosphoinositide-dependent protein kinase-1; Akt = protein kinase B; mTORC1 = mammalian target of rapamycin complex 1; mTORC2 = target of rapamycin complex 2; S6K = S6 kinase; FOXO1 = forkhead box protein O1; STAT3 = signal transducer and transcription 3; POMC = proopiomelanocortin; SOCS3 = suppressor of cytokine signaling 3; NPY = neuropeptide Y
Paper: A bird's-eye overview of molecular mechanisms regulating feed intake in chickens—with mammalian comparisons. Anastasiia R. Volyanskaya, et al. Anim Nutr. 2024 Jun;17(NA). PMC11087724, F2
Pathway figure: Leptin and insulin signaling pathways in the hypothalamus of chickens regulating neuropeptide genes (created with BioRender
